Relations of Homo sapiens ZNF286A in Comparative Toxicogenomics Database, through Pathway Commons
This database curates links between chemicals and genes. Its gene-to-gene pairs are inferred by rule, often only because both genes are linked to the same chemical, so the cited papers may not show a direct effect.

ZNF286A has its expression controlled by NOG [PMID 27188386]; PPARA [PMID 19710929].
ZNF286A is affected by Resveratrol [PMID 23557933]; all-trans-retinoic acid [PMID 33167477]; benzo[a]pyrene [PMID 22316170]; cadmium atom [PMID 24376830]; copper(II) oxide [PMID 22077320]; copper(II) sulfate [PMID 19549813]; dorsomorphin [PMID 27188386]; doxorubicin [PMID 29803840]; entinostat [PMID 26272509, 27188386]; formaldehyde [PMID 20655997]; gallic acid [PMID 34408198]; methotrexate [PMID 24449571]; methylmercury chloride [PMID 28001369]; ozone [PMID 28652203]; paracetamol [PMID 26690555]; perfluorohexanesulfonic acid [PMID 25812627]; perfluorononanoic acid [PMID 25812627]; perfluorooctanoic acid [PMID 25812627]; pirinixic acid [PMID 19710929]; sunitinib [PMID 31533062]; testosterone [PMID 33359661]; valproic acid [PMID 23179753, 28001369]; vorinostat [PMID 27188386].